Organism: Pseudomonas aeruginosa PAO1
Location: Cytoplasmic
General function: metabolic process
Specific function: hydrolase activity, acting on ester bonds

Protein: hypothetical protein (PA0891); also called aotO